EC 1.14.14.47, nitric-oxide synthase [NAD(P)H] (SABIO-RK enzyme)
Other names: nitric oxide synthetase; NO synthase; L-arginine,NAD(P)H:oxygen oxidoreductase (nitric-oxide-forming)
Class: Oxidoreductases > Acting on paired donors with incorporation of molecular oxygen > With reduced flavin or flavoprotein as one donor, and incorporation of one atom of oxygen

Reactions measured:
- H+ + L-Arginine + NADPH + O2 <-> NADP+ + L-Citrulline + Nitric oxide